Enzyme: aryl-alcohol dehydrogenase (NADP+)
EC 1.1.1.91
Class: Oxidoreductases > Acting on the CH-OH group of donors > With NAD+ or NADP+ as acceptor
Systematic name: aryl-alcohol:NADP+ oxidoreductase
Also called: aryl alcohol dehydrogenase (nicotinamide adenine dinucleotide phosphate); coniferyl alcohol dehydrogenase; NADPH-linked benzaldehyde reductase; aryl-alcohol dehydrogenase (NADP+)

[Reaction]
  an aromatic alcohol + NADP+ = an aromatic aldehyde + NADPH + H+

[Reactions in KEGG]
  Aromatic primary alcohol + NADP+ <=> Aromatic aldehyde + NADPH + H+ (R01488)

[Substrates]
  aromatic alcohol; NADP+

[Products]
  aromatic aldehyde; NADPH; H+

[Comment]
  Also acts on some aliphatic aldehydes, but cinnamaldehyde was the best substrate found.

[Orthologs]
  aryl-alcohol dehydrogenase (NADP+) (K05882)

[History]
  EC 1.1.1.91 created 1972

[References]
  Gross GG and Zenk MH. [Reduction of aromatic acids to aldehydes and alcohols in the cell-free system. 2. Purification and properties of aryl-alcohol: NADP-oxidoreductase from Neurospora crassa] Eur J Biochem 8:420-5 (1969) PMID:4389864
